L-histidine degradation into L-glutamate in Burkholderia pseudomallei (strain K96243)

Class: Amino-acid degradation

Sub-pathway: N-formimidoyl-L-glutamate from L-histidine
Step 1 of 3: Histidine ammonia-lyase, gene hutH (BPSL2344), UniProt Q63SH6, EC 4.3.1.3
  L-histidine = trans-urocanate + NH4(+) [RHEA:21232]
  Location: Cytoplasm
  Evidence for the pathway: by sequence model
Step 3 of 3: Imidazolonepropionase, gene hutI (BPSL2340), UniProt Q63SI0, EC 3.5.2.7
  4-imidazolone-5-propanoate + H2O = N-formimidoyl-L-glutamate [RHEA:23660]
  Cofactors: Zn(2+), Fe(3+)
  Location: Cytoplasm
  Function: Catalyzes the hydrolytic cleavage of the carbon-nitrogen bond in imidazolone-5-propanoate to yield N-formimidoyl-L-glutamate. It is the third step in the universal histidine degradation pathway.
  Evidence for the pathway: by sequence model
